A compound

Properties:
* Formula: C21H22O12
* Exact mass: 466.1111
* Mol weight: 466.39

Classification:
* Lipids > PK  Polyketides > PK12 Flavonoids > PK1214 Flavanones
* Glycosides > O-glycosides > Flavonoid glycosides > Flavanones

This compound is Plantagoside.
KEGG compound C17531

Cross-references:
* CAS: 78708-33-5
* PubChem: 96023876
* LIPIDMAPS: LMPK12140454
* KNApSAcK: C00008343
* NIKKAJI: J2.481.056I
